# mmu-miR-509-5p

Organism: Mus musculus
Source: miRTarBase
Content: experimentally tested microRNA to target interactions; genes are those of the organism named

Weak evidence from HITS-CLIP, PMID 19536157 (2):
Slc7a2, Trim44

Weak evidence from HITS-CLIP, PMID 21258322 (32):
- Mrpl9 (mitochondrial ribosomal protein L9)
- Nip7 (NIP7, nucleolar pre-rRNA processing protein)
- Exosc2 (exosome component 2)
- Tmem69 (transmembrane protein 69)
- Ogdh (oxoglutarate (alpha-ketoglutarate) dehydrogenase (lipoamide))
- Mylk2 (myosin, light polypeptide kinase 2, skeletal muscle)
- H2-T23 (histocompatibility 2, T region locus 23)
- Chrnb4 (cholinergic receptor, nicotinic, beta polypeptide 4)
- Ttf1 (transcription termination factor, RNA polymerase I)
- Lcmt2 (leucine carboxyl methyltransferase 2)
- Mrpl11 (mitochondrial ribosomal protein L11)
- Klhl7 (kelch-like 7)
- Bbs1 (Bardet-Biedl syndrome 1)
- Abcb7 (ATP-binding cassette, sub-family B member 7)
- Irak1 (interleukin-1 receptor-associated kinase 1)
- Churc1 (churchill domain containing 1)
- Sap18 (Sin3A-associated polypeptide 18)
- Rs1 (retinoschisis (X-linked, juvenile) 1 (human))
- Rab33b (RAB33B, member RAS oncogene family)
- Pdzd8 (PDZ domain containing 8)
- Cxcr2 (C-X-C motif chemokine receptor 2)
- Slc25a34 (solute carrier family 25, member 34)
- Mpv17 (MpV17 mitochondrial inner membrane protein)
- Ttc9c (tetratricopeptide repeat domain 9C)
- Bri3bp (Bri3 binding protein)
- Tapbpl (TAP binding protein-like)
- Washc4 (WASH complex subunit 4)
- Bcas2 (BCAS2 pre-mRNA processing factor)
- Brip1 (BRCA1 interacting protein C-terminal helicase 1)
- Cflar (CASP8 and FADD-like apoptosis regulator)
- Wdr89 (WD repeat domain 89)
- Zfp459 (zinc finger protein 459)

Weak evidence from HITS-CLIP, PMID 23597149 (2):
Arpc4, Man1b1

Weak evidence from HITS-CLIP, PMID 25083871 (3):
Cyp2e1 Dusp26 Plxnc1
